Organism: Homo sapiens
Location: Nucleus
General function: Involved in nucleotide binding
Specific function: DNA- and RNA-binding protein, involved in several nuclear processes such as pre-mRNA splicing, apoptosis and transcription regulation. In association with FUBP1 regulates MYC transcription at the P2 promoter through the core-TFIIH basal transcription factor. Acts as a transcriptional repressor through the core-TFIIH basal transcription factor. Represses FUBP1-induced transcriptional activation but not basal transcription. Decreases ERCC3 helicase activity. Does not repress TFIIH-mediated transcription in xeroderma pigmentosum complementation group B (XPB) cells. Is also involved in pre-mRNA splicing. Promotes splicing of an intron with weak 3'-splice site and pyrimidine tract in a cooperative manner with U2AF2. Involved in apoptosis induction when overexpressed in HeLa cells. Isoform 6 failed to repress MYC transcription and inhibited FIR-induced apoptosis in colorectal cancer. Isoform 6 may contribute to tumor progression by enabling increased MYC expression and greater resistance to apoptosis in tumors than in normal cells. Modulates alternative splicing of several mRNAs. Binds to relaxed DNA of active promoter regions. Binds to the pyrimidine tract and 3'-splice site regions of pre-mRNA; binding is enhanced in presence of U2AF2. Binds to Y5 RNA in association with TROVE2. Binds to poly(U) RNA
Domains: RRM_1 (PF00076)

Associated metabolites:
Pyrimidine

Gene Ontology:
Function: nucleic acid binding; binding; nucleotide binding

References:
PMID 14702039, PMID 15489334, PMID 19608861, PMID 18669648, PMID 19413330, PMID 16964243, PMID 10882074, PMID 10668799, PMID 10606266, PMID 11239393, PMID 16452196, PMID 16628215, PMID 17579712

Protein: Poly(U)-binding-splicing factor PUF60 (gene PUF60, UniProt Q9UHX1, HMDBP10933, locus 8q24.3); also called 60 kDa poly(U)-binding-splicing factor, FBP-interacting repressor, FUSE-binding protein-interacting repressor, Ro-binding protein 1, RoBP1, Siah-BP1, Siah-binding protein 1